Masoprocol
Bos taurus, Comparative Toxicogenomics Database, MeSH D009637

Effects on cell and tissue processes:
- Masoprocol inhibits the reaction [Thapsigargin results in increased manganese ion transmembrane transport], in Adrenal Medulla, Chromaffin Cells, Cells, Cultured (PMID 12183654)
- Masoprocol inhibits the reaction [[Thapsigargin results in increased manganese ion transmembrane transport] which results in increased uptake of Manganese], in Adrenal Medulla, Chromaffin Cells, Cells, Cultured (PMID 12183654)
